# ATG16L2
Organism: Homo sapiens
Identifier: Q8NAA4
Protein name: Protein Atg16l2

Regulation collected from pathway and interaction resources:
1. MYC (Myc proto-oncogene protein) inhibits ATG16L2 [SPIKE; PMID 17093053]
2. hsa-miR-335 targets the mRNA of ATG16L2 [ncRDeathDB; PMID 18185580]
3. hsa-miR-335* targets the mRNA of ATG16L2 [ncRDeathDB; PMID 18185580]
4. hsa-miR-885-3p targets the mRNA of ATG16L2 [ncRDeathDB; PMID 22071691]
5. Binding partners, no direction known: ATG5 [HINT, InnateDB; PMID 20562859, 22082872, 31636955, 33961781, 21575909]

Intercellular roles and location: intracellular